Target: RNF214
Organism: Homo sapiens
Identifier: Q8ND24
Protein name: RING finger protein 214

Regulation collected from pathway and interaction resources:
BIRC6+RPS27A complex activates RNF214 [SIGNOR; PMID 34199813]
BIRC6+UBA52 complex activates RNF214 [SIGNOR; PMID 34199813]
BIRC6+UBB complex activates RNF214 [SIGNOR; PMID 34199813]
BIRC6+UBC complex activates RNF214 [SIGNOR; PMID 34199813]
RPS27A+UBE2A complex activates RNF214 [SIGNOR; PMID 34199813]
RPS27A+UBE2B complex activates RNF214 [SIGNOR; PMID 34199813]
RPS27A+UBE2C complex activates RNF214 [SIGNOR; PMID 34199813]
RPS27A+UBE2D1 complex activates RNF214 [SIGNOR; PMID 34199813]
RPS27A+UBE2D2 complex activates RNF214 [SIGNOR; PMID 34199813]
RPS27A+UBE2D3 complex activates RNF214 [SIGNOR; PMID 34199813]
RPS27A+UBE2D4 complex activates RNF214 [SIGNOR; PMID 34199813]
RPS27A+UBE2E1 complex activates RNF214 [SIGNOR; PMID 34199813]
RPS27A+UBE2E2 complex activates RNF214 [SIGNOR; PMID 34199813]
RPS27A+UBE2E3 complex activates RNF214 [SIGNOR; PMID 34199813]
RPS27A+UBE2G1 complex activates RNF214 [SIGNOR; PMID 34199813]
RPS27A+UBE2G2 complex activates RNF214 [SIGNOR; PMID 34199813]
RPS27A+UBE2H complex activates RNF214 [SIGNOR; PMID 34199813]
RPS27A+UBE2I complex activates RNF214 [SIGNOR; PMID 34199813]
RPS27A+UBE2J1 complex activates RNF214 [SIGNOR; PMID 34199813]
RPS27A+UBE2J2 complex activates RNF214 [SIGNOR; PMID 34199813]
RPS27A+UBE2K complex activates RNF214 [SIGNOR; PMID 34199813]
RPS27A+UBE2L3 complex activates RNF214 [SIGNOR; PMID 34199813]
RPS27A+UBE2L5 complex activates RNF214 [SIGNOR; PMID 34199813]
RPS27A+UBE2L6 complex activates RNF214 [SIGNOR; PMID 34199813]
RPS27A+UBE2M complex activates RNF214 [SIGNOR; PMID 34199813]
RPS27A+UBE2N complex activates RNF214 [SIGNOR; PMID 34199813]
RPS27A+UBE2NL complex activates RNF214 [SIGNOR; PMID 34199813]
RPS27A+UBE2Q1 complex activates RNF214 [SIGNOR; PMID 34199813]
RPS27A+UBE2Q2 complex activates RNF214 [SIGNOR; PMID 34199813]
RPS27A+UBE2R2 complex activates RNF214 [SIGNOR; PMID 34199813]
RPS27A+UBE2S complex activates RNF214 [SIGNOR; PMID 34199813]
RPS27A+UBE2T complex activates RNF214 [SIGNOR; PMID 34199813]
RPS27A+UBE2U complex activates RNF214 [SIGNOR; PMID 34199813]
RPS27A+UBE2V1 complex activates RNF214 [SIGNOR; PMID 34199813]
RPS27A+UBE2V2 complex activates RNF214 [SIGNOR; PMID 34199813]
RPS27A+UBE2W complex activates RNF214 [SIGNOR; PMID 34199813]
RPS27A+UBE2Z complex activates RNF214 [SIGNOR; PMID 34199813]
UBA52+UBE2A complex activates RNF214 [SIGNOR; PMID 34199813]
UBA52+UBE2B complex activates RNF214 [SIGNOR; PMID 34199813]
UBA52+UBE2C complex activates RNF214 [SIGNOR; PMID 34199813]
UBA52+UBE2D1 complex activates RNF214 [SIGNOR; PMID 34199813]
UBA52+UBE2D2 complex activates RNF214 [SIGNOR; PMID 34199813]
UBA52+UBE2D3 complex activates RNF214 [SIGNOR; PMID 34199813]
UBA52+UBE2D4 complex activates RNF214 [SIGNOR; PMID 34199813]
UBA52+UBE2E1 complex activates RNF214 [SIGNOR; PMID 34199813]
UBA52+UBE2E2 complex activates RNF214 [SIGNOR; PMID 34199813]
UBA52+UBE2E3 complex activates RNF214 [SIGNOR; PMID 34199813]
UBA52+UBE2G1 complex activates RNF214 [SIGNOR; PMID 34199813]
UBA52+UBE2G2 complex activates RNF214 [SIGNOR; PMID 34199813]
UBA52+UBE2H complex activates RNF214 [SIGNOR; PMID 34199813]
UBA52+UBE2I complex activates RNF214 [SIGNOR; PMID 34199813]
UBA52+UBE2J1 complex activates RNF214 [SIGNOR; PMID 34199813]
UBA52+UBE2J2 complex activates RNF214 [SIGNOR; PMID 34199813]
UBA52+UBE2K complex activates RNF214 [SIGNOR; PMID 34199813]
UBA52+UBE2L3 complex activates RNF214 [SIGNOR; PMID 34199813]
UBA52+UBE2L5 complex activates RNF214 [SIGNOR; PMID 34199813]
UBA52+UBE2L6 complex activates RNF214 [SIGNOR; PMID 34199813]
UBA52+UBE2M complex activates RNF214 [SIGNOR; PMID 34199813]
UBA52+UBE2N complex activates RNF214 [SIGNOR; PMID 34199813]
UBA52+UBE2NL complex activates RNF214 [SIGNOR; PMID 34199813]
UBA52+UBE2Q1 complex activates RNF214 [SIGNOR; PMID 34199813]
UBA52+UBE2Q2 complex activates RNF214 [SIGNOR; PMID 34199813]
UBA52+UBE2R2 complex activates RNF214 [SIGNOR; PMID 34199813]
UBA52+UBE2S complex activates RNF214 [SIGNOR; PMID 34199813]
UBA52+UBE2T complex activates RNF214 [SIGNOR; PMID 34199813]
UBA52+UBE2U complex activates RNF214 [SIGNOR; PMID 34199813]
UBA52+UBE2V1 complex activates RNF214 [SIGNOR; PMID 34199813]
UBA52+UBE2V2 complex activates RNF214 [SIGNOR; PMID 34199813]
UBA52+UBE2W complex activates RNF214 [SIGNOR; PMID 34199813]
UBA52+UBE2Z complex activates RNF214 [SIGNOR; PMID 34199813]
UBB+UBE2A complex activates RNF214 [SIGNOR; PMID 34199813]
UBB+UBE2B complex activates RNF214 [SIGNOR; PMID 34199813]
UBB+UBE2C complex activates RNF214 [SIGNOR; PMID 34199813]
UBB+UBE2D1 complex activates RNF214 [SIGNOR; PMID 34199813]
UBB+UBE2D2 complex activates RNF214 [SIGNOR; PMID 34199813]
UBB+UBE2D3 complex activates RNF214 [SIGNOR; PMID 34199813]
UBB+UBE2D4 complex activates RNF214 [SIGNOR; PMID 34199813]
UBB+UBE2E1 complex activates RNF214 [SIGNOR; PMID 34199813]
UBB+UBE2E2 complex activates RNF214 [SIGNOR; PMID 34199813]
UBB+UBE2E3 complex activates RNF214 [SIGNOR; PMID 34199813]
UBB+UBE2G1 complex activates RNF214 [SIGNOR; PMID 34199813]
UBB+UBE2G2 complex activates RNF214 [SIGNOR; PMID 34199813]
UBB+UBE2H complex activates RNF214 [SIGNOR; PMID 34199813]
UBB+UBE2I complex activates RNF214 [SIGNOR; PMID 34199813]
UBB+UBE2J1 complex activates RNF214 [SIGNOR; PMID 34199813]
UBB+UBE2J2 complex activates RNF214 [SIGNOR; PMID 34199813]
UBB+UBE2K complex activates RNF214 [SIGNOR; PMID 34199813]
UBB+UBE2L3 complex activates RNF214 [SIGNOR; PMID 34199813]
UBB+UBE2L5 complex activates RNF214 [SIGNOR; PMID 34199813]
UBB+UBE2L6 complex activates RNF214 [SIGNOR; PMID 34199813]
UBB+UBE2M complex activates RNF214 [SIGNOR; PMID 34199813]
UBB+UBE2N complex activates RNF214 [SIGNOR; PMID 34199813]
UBB+UBE2NL complex activates RNF214 [SIGNOR; PMID 34199813]
UBB+UBE2Q1 complex activates RNF214 [SIGNOR; PMID 34199813]
UBB+UBE2Q2 complex activates RNF214 [SIGNOR; PMID 34199813]
UBB+UBE2R2 complex activates RNF214 [SIGNOR; PMID 34199813]
UBB+UBE2S complex activates RNF214 [SIGNOR; PMID 34199813]
UBB+UBE2T complex activates RNF214 [SIGNOR; PMID 34199813]
UBB+UBE2U complex activates RNF214 [SIGNOR; PMID 34199813]
UBB+UBE2V1 complex activates RNF214 [SIGNOR; PMID 34199813]
UBB+UBE2V2 complex activates RNF214 [SIGNOR; PMID 34199813]
UBB+UBE2W complex activates RNF214 [SIGNOR; PMID 34199813]
UBB+UBE2Z complex activates RNF214 [SIGNOR; PMID 34199813]
UBC+UBE2A complex activates RNF214 [SIGNOR; PMID 34199813]
UBC+UBE2B complex activates RNF214 [SIGNOR; PMID 34199813]
UBC+UBE2C complex activates RNF214 [SIGNOR; PMID 34199813]
UBC+UBE2D1 complex activates RNF214 [SIGNOR; PMID 34199813]
UBC+UBE2D2 complex activates RNF214 [SIGNOR; PMID 34199813]
UBC+UBE2D3 complex activates RNF214 [SIGNOR; PMID 34199813]
UBC+UBE2D4 complex activates RNF214 [SIGNOR; PMID 34199813]
UBC+UBE2E1 complex activates RNF214 [SIGNOR; PMID 34199813]
UBC+UBE2E2 complex activates RNF214 [SIGNOR; PMID 34199813]
UBC+UBE2E3 complex activates RNF214 [SIGNOR; PMID 34199813]
UBC+UBE2G1 complex activates RNF214 [SIGNOR; PMID 34199813]
UBC+UBE2G2 complex activates RNF214 [SIGNOR; PMID 34199813]
UBC+UBE2H complex activates RNF214 [SIGNOR; PMID 34199813]
UBC+UBE2I complex activates RNF214 [SIGNOR; PMID 34199813]
UBC+UBE2J1 complex activates RNF214 [SIGNOR; PMID 34199813]
UBC+UBE2J2 complex activates RNF214 [SIGNOR; PMID 34199813]
UBC+UBE2K complex activates RNF214 [SIGNOR; PMID 34199813]
UBC+UBE2L3 complex activates RNF214 [SIGNOR; PMID 34199813]
UBC+UBE2L5 complex activates RNF214 [SIGNOR; PMID 34199813]
UBC+UBE2L6 complex activates RNF214 [SIGNOR; PMID 34199813]
UBC+UBE2M complex activates RNF214 [SIGNOR; PMID 34199813]
UBC+UBE2N complex activates RNF214 [SIGNOR; PMID 34199813]
UBC+UBE2NL complex activates RNF214 [SIGNOR; PMID 34199813]
UBC+UBE2Q1 complex activates RNF214 [SIGNOR; PMID 34199813]
UBC+UBE2Q2 complex activates RNF214 [SIGNOR; PMID 34199813]
UBC+UBE2R2 complex activates RNF214 [SIGNOR; PMID 34199813]
UBC+UBE2S complex activates RNF214 [SIGNOR; PMID 34199813]
UBC+UBE2T complex activates RNF214 [SIGNOR; PMID 34199813]
UBC+UBE2U complex activates RNF214 [SIGNOR; PMID 34199813]
UBC+UBE2V1 complex activates RNF214 [SIGNOR; PMID 34199813]
UBC+UBE2V2 complex activates RNF214 [SIGNOR; PMID 34199813]
UBC+UBE2W complex activates RNF214 [SIGNOR; PMID 34199813]
UBC+UBE2Z complex activates RNF214 [SIGNOR; PMID 34199813]
AR (Androgen receptor) regulates transcription of RNF214 [HTRIdb; PMID 20610535]
FOXP3 (Forkhead box protein P3) regulates transcription of RNF214 [HTRIdb; PMID 20554955]

Intercellular roles and location: intracellular